# carboxyvinyl-carboxyphosphonate phosphorylmutase
EC 2.7.8.23
Class: Transferases > Transferring phosphorus-containing groups > Transferases for other substituted phosphate groups
Systematic name: 1-carboxyvinyl carboxyphosphonate phosphorylmutase (decarboxylating)

Reaction:
* 1-carboxyvinyl carboxyphosphonate = 3-(hydroxyphosphinoyl)pyruvate + CO2

Reactions in KEGG:
* 1-Carboxyvinyl carboxyphosphonate <=> Carboxyphosphonopyruvate (R08868)
* Carboxyphosphonopyruvate <=> 3-(Hydrohydroxyphosphoryl)pyruvate + CO2 (R08869)
* 1-Carboxyvinyl carboxyphosphonate <=> 3-(Hydrohydroxyphosphoryl)pyruvate + CO2 (R05165)

Substrates:
* 1-carboxyvinyl carboxyphosphonate

Products:
* 3-(hydroxyphosphinoyl)pyruvate; CO2

Pathways:
* Phosphonate and phosphinate metabolism (map00440)
* Biosynthesis of secondary metabolites (map01110)

Comment:
* Catalyses the transfer and decarboxylation of the carboxy(hydroxy)phosphoryl group, HOOC-P(O)(OH)- (phosphoryl being a 3-valent group), in the formation of an unusual C-P bond that is involved in the biosynthesis of the antibiotic bialaphos.

Orthologs:
* carboxyvinyl-carboxyphosphonate phosphorylmutase (phpI, K12909)

History:
* EC 2.7.8.23 created 1999

References:
* Pollack SJ et al. Cloning, overexpression and mechanistic studies of carboxyphosphonoenolpyruvate mutase from Streptomyces hygroscopicus. Eur J Biochem 209:735-43 (1992) PMID:1330557
* Anzai H et al. Transcriptional regulation of bialaphos biosynthesis in Streptomyces hygroscopicus. J Bacteriol 169:3482-8 (1987) PMID:3611020
